ethylbenzene dioxygenase ferredoxin component
KEGG ortholog K14750
Symbol: etbAc

Reactions catalysed:
Ethylbenzene + Oxygen + NADH + H+ <=> cis-1,2-Dihydro-3-ethylcatechol + NAD+ (R05440)

Pathways:
Ethylbenzene degradation (map00642)
Metabolic pathways (map01100)
Degradation of aromatic compounds (map01220)
